CD8a/a
Organism: Homo sapiens
Source: CellTypist, cell subtype

Members (9):
1. CD27, GNG4, LEF1, NUCB2, PAGE5, PDCD1, PRKCH, TRBV10-2, ZNF683